Organism: Pyropia yezoensis (Susabi-nori) (Porphyra yezoensis)

Sub-pathway: sulfite from sulfate
Step 1 of 3: Sulfate adenylyltransferase, gene atps, UniProt Q60FC6, EC 2.7.7.4
  sulfate + ATP + H(+) = adenosine 5'-phosphosulfate + diphosphate [RHEA:18133]
  Cofactors: Mg(2+)
  Regulation: Inhibited by adenosine 5'-phosphosulfate (APS), but not by 3'phosphoadenosine 5'-phosphosulfate (PAPS). Inhibited by AMP, ADP, CTP, GTP, ITP, UTP and anions other than those in group IV.

Pathway: hydrogen sulfide biosynthesis (sulfur metabolism) in Pyropia yezoensis (Susabi-nori) (Porphyra yezoensis).
